1-4-alpha-D-Glucan (cpd21754) in ModelSEED biochemistry

formula C24H40O21R2, charge 0; SMILES *O[C@H]1O[C@H](CO)[C@@H](O[C@H]2O[C@H](CO)[C@@H](O[C@H]3O[C@H](CO)[C@@H](O[C@H]4O[C@H](CO)[C@@H](O*)[C@H](O)[C@H]4O)[C@H](O)[C@H]3O)[C@H](O)[C@H]2O)[C@H](O)[C@H]1O

Synonyms: a (1->4)-alpha-D-glucan; a 1,4-alpha-D-glucan

MetaCyc 1-4-alpha-D-Glucan

Formed in:
- H2O + Amylopectin <=> 2 1-4-alpha-D-Glucan (rxn59766)
- 1-4-alpha-D-Glucan + 1-6-alpha-D-glucan <=> 1-4-alpha-D-Glucan + 1-6-alpha-D-glucan (rxn60769)
- 2 1-4-alpha-D-Glucan <=> 2 1-4-alpha-D-Glucan (rxn60789)
- H2O + 1-4-alpha-D-Glucan <=> D-Glucose + 1-4-alpha-D-Glucan (rxn60810)
- Phosphate + 1-4-alpha-D-Glucan <=> Glucose-1-phosphate + 1-4-alpha-D-Glucan (rxn60824)
- Sucrose + 1-4-alpha-D-Glucan <=> D-Fructose + 1-4-alpha-D-Glucan (rxn60826)
- H2O + 1-4-alpha-D-Glucan <=> Maltose + 1-4-alpha-D-Glucan (rxn60848)
- H2O + 1-4-alpha-D-Glucan <=> Maltohexaose + 1-4-alpha-D-Glucan (rxn60849)
Consumed in:
- 1-4-alpha-D-Glucan <=> Cyclodextrins (rxn17549, EC 2.4.1.19)
- 1-4-alpha-D-Glucan <=> Glycogens (rxn19859, EC 2.4.1.18)
- 1-4-alpha-D-Glucan <=> Starch (rxn24407, EC 2.4.1.18)
- H2O + 1-4-alpha-D-Glucan <=> Maltopentaose (rxn27704, EC 3.2.1.1)
- 2 H+ + 1-4-alpha-D-Glucan <=> 6-alpha-D--1-4-alpha-D-Glucano--Glucan (rxn27910, EC 2.4.1.18)
- H2O + 1-4-alpha-D-Glucan <=> Maltohexaose (rxn28669, EC 3.2.1.1)
- ADPglucose + 1-4-alpha-D-Glucan <=> ADP + Alpha-Amyloses (rxn41005, EC 2.4.1.242)
- 1-4-alpha-D-Glucan <=> D-Glucose + 1,5-Anhydro-D-fructose (rxn44559)
- 1-4-alpha-D-Glucan <=> Alpha-6-alpha-14-glucans (rxn45117)
- 1-4-alpha-D-Glucan <=> GlgE-Glycogen (rxn47237)
- 1-4-alpha-D-Glucan <=> a mixed (1,4)/(1,3)-alpha-D-glucan (rxn57414)